Pathway figure: Pathways and functions of protein glycosylation in A
Paper: Protein Glycosylation in Aspergillus fumigatus Is Essential for Cell Wall Synthesis and Serves as a Promising Model of Multicellular Eukaryotic Development. Cheng Jin. Int J Microbiol. 2012;2012:654251. PMC3184424, Figure 7

Caption: Pathways and functions of protein glycosylation in A. fumigatus. In A. fumigatus, the activation of mannose initiates from formation of mannose 6-phosphate (Man-6-P), which occurs by one of two routes: direct phosphorylation of mannose by hexokinase or interconversion from fructose 6-phosphate (Fru-6-P), the latter pathway requires three enzymes: phosphomannose isomerase (PMI), phosphomannomutase (PMM), and GDP-mannose pyrophosphorylase (GMPP). Pmi1p (AFUA_1G13280), Sec53p (AFUA_6G06580), and Srb1p (AFUA_6G07620) have been annotated as PMI, PMM, and GMPP, respectively. Functional analyses of Pmi1p and Srb1 imply that mannose activation is specifically crucial for the synthesis and organization of the cell wall and thus essential for survival of A. fumigatus. The N-glycosylation is initiated by transfer of Dol-PP-linked Glc3Man9GlcNAc2 to an asparagine residue within an N-X-T/S consensus sequence of a nascent peptide, which is catalyzed by Stt3p (AFUA_8G04430), a putative catalytic subunit of the oligosaccharyltransferase (OST) complex. Subsequently, the N-glycan is processed sequentially in the ER and Golgi. N-Glycan processing is initiated by the removal of the glucose residues catalyzed by ER glucosidase I Cwh41p (AFUA_6G04210) and glucosidase II (AFUA_5G03500) to the monoglucosylated form, which is bound by calnexin (AFUA_4G12850). For many glycoproteins, the interaction with calnexin slows down the rate of folding but increases efficiency. GII-catalyzed removal of the third glucose residue follows the dissociation of folding substrates from calnexin and is required for the release of properly folded proteins from the ER and transport to the Golgi. When correct folding is not achieved, the folding sensor peptide:glucosyltransferase (GT) (AFUA_2G02360) adds back a terminal glucose to promote reassociation of nonnative polypeptides released from calnexin, thus prolonging their retention in the ER folding environment. Cycles of de-/reglucosylation might be protracted until the polypeptide released from calnexin fulfills quality control requirements. Misfolded proteins are removed by an ER-specific N-glycan-dependent pathway of degradation. Ams1p (AFUA_3G08200) has been identified as vacuole α-mannosidase that is involved in degradation of N-glycans. Once the native proteins are released from calnexin, the N-glycan is further processed by a yet-unknown ER mannosidase to form Man8GlcNAc2. Then N-glycosylated proteins are transported into the Golgi, where the N-glycan is trimmed by MsdSp (AFUA_1G14560) to yield Man6GlcNAc2. When N-glycosylation is inhibited in A. fumigatus, the most commonly observed effects are cell wall defects and abnormal polarity, which are likely due to the generation of misfolded, aggregated proteins that are required for cell wall synthesis. The O-mannosylation is catalyzed by Pmt1p (AFUA_3G06450), Pmt2p (AFUA_1G07690), and Pmt4p (AFUA_8G04500), which function independently and are required for cell wall synthesis, thermotolerance, and polarity. Pig-ap (AFUA_1G16950) has been identified as the catalytic subunit of the glycosylphosphatidylinositol-N-acetyl-glucosaminyltransferase (GPI-GnT) complex. GPI anchoring is required for cell wall synthesis, morphology, and virulence.
